4-Chlorobenzoyl-CoA (cpd03822) in ModelSEED biochemistry

formula C28H35ClN7O17P3S, charge -4, mass 902.0; SMILES CC(C)(COP(=O)([O-])OP(=O)([O-])OC[C@H]1O[C@@H](n2cnc3c(N)ncnc32)[C@H](O)[C@@H]1OP(=O)([O-])[O-])[C@@H](O)C(=O)NCCC(=O)NCCSC(=O)c1ccc(Cl)cc1; InChIKey DEPSOKCZMQPCBI-TYHXJLICSA-J

Synonyms: 3'-phosphonatoadenosine 5'-{3-[(3R)-4-{[3-({2-[(4-chlorobenzoyl)sulfanyl]ethyl}amino)-3-oxopropyl]amino}-3-hydroxy-2,2-dimethyl-4-oxobutyl] diphosphate}

KEGG C06387; MetaCyc CPD-1776; ChEBI 57354

Formed in:
- ATP + CoA + 4-Chlorobenzoate <=> PPi + AMP + 4-Chlorobenzoyl-CoA (rxn02764, EC 6.2.1.33)
Consumed in:
- H2O + 4-Chlorobenzoyl-CoA <=> H+ + 4-Hydroxybenzoyl-CoA (rxn02870, EC 3.8.1.7)
- NADP + Cl- + 4-Chlorobenzoyl-CoA <=> NADPH + 2,4-Dichlorobenzoyl-CoA (rxn03588, EC 1.21.1.2, 1.3.1.63)
- H2O + 4-Chlorobenzoyl-CoA <=> H+ + Cl- + 4-Hydroxybenzoyl-CoA (rxn06588, EC 3.8.1.7)